2-heptaprenylphenol (cpd25873) in ModelSEED biochemistry

formula C41H62O, charge 0, mass 570.0; SMILES CC(C)=CCC/C(C)=C/CC/C(C)=C/CC/C(C)=C/CC/C(C)=C/CC/C(C)=C/CC/C(C)=C/Cc1ccccc1O; InChIKey CEOQUICSVHNIPJ-CUHBLUQCSA-N

Synonyms: 2-[(2E,6E,10E,14E,18E,22E)-3,7,11,15,19,23,27-heptamethyloctacosa-2,6,10,14,18,22,26-heptaen-1-yl]phenol; 2-all-trans-heptaprenylphenol

MetaCyc CPD-9853; ChEBI 84509

Formed in:
- H+ + 3-heptaprenyl-4-hydroxybenzoate => CO2 + 2-heptaprenylphenol (rxn25457, EC 4.1.1.-)
Consumed in:
- NADPH + O2 + H+ + 2-heptaprenylphenol => H2O + NADP + 2-heptaprenyl-6-hydroxyphenol (rxn25458, EC 1.14.13.-)